Antiviral mechanism by IFN-stimulated genes

Organism: Homo sapiens
Source: Reactome R-HSA-1169410

Interferons activate JAK–STAT signaling, which leads to the transcriptional induction of hundreds of IFN-stimulated genes (ISGs). The ISG-encoded proteins include direct effectors which inhibit viral infection through diverse mechanisms as well as factors that promote adaptive immune responses. The ISG proteins generated by IFN pathways plays key roles in the induction of innate and adaptive immune responses.

Part of: Interferon Signaling
Contains the pathways:
- ISG15 antiviral mechanism
- PKR-mediated signaling
- GBP-mediated host defense
- OAS antiviral response

Genes (sub-pathways included) (147): AAAS, ABCE1, ACTB, ACTG1, ADAR, ARIH1, BECN1, CASP1, CDK1, CENPS, CENPX, CHUK, DHX9, DNAJC3, DUS2, EIF2AK2, EIF2S1, EIF2S2, EIF2S3, EIF4A1, EIF4A2, EIF4A3, EIF4E, EIF4E2, EIF4E3, EIF4G1, EIF4G2, EIF4G3, FAAP100, FAAP20, FAAP24, FANCA, FANCB, FANCC, FANCE, FANCF, FANCG, FANCL, FANCM, FLNA, FLNB, FNTA, FNTB, FURIN, GBP1, GBP2, GBP3, GBP4, GBP5, HERC5, HSPA1A, HSPA1B, HSPA1L, HSPA2, HSPA8, IFIT1, IKBKB, IKBKG, ILF2, ILF3, IRF3, ISG15, JAK1, KPNA1, KPNA2, KPNA3, KPNA4, KPNA5, KPNA7, KPNB1, MAP2K6, MAPK3, MAPT, MAVS, MX1, MX2, NCK1, NDC1, NEDD4, NPM1, NUP107, NUP133, NUP153, NUP155, NUP160, NUP188, NUP205, NUP210, NUP214, NUP35, NUP37, NUP42, NUP43, NUP50, NUP54, NUP58, NUP62, NUP85, NUP88, NUP93, NUP98, OAS1, OAS2, OAS3, OASL, PDE12, PGGT1B, PIM1, PIN1, PLCG1, POM121, POM121C, PPM1B, PPP2CA, PPP2CB, PPP2R1A, PPP2R1B, PPP2R5A, PRKRA, PTPN2, RAE1, RANBP2, RIGI, RNASEL, RPS27A, SEC13, SEH1L, SFN, SNCA, SPHK1, STAT1, STAT3, SUMO1, TARBP2, TP53, TPR, TRIM25, UBA52, UBA7, UBB, UBC, UBE2E1, UBE2I, UBE2L6, UBE2N, USP18, VTRNA2-1
Influenza A virus (A/Puerto Rico/8/1934(H1N1)) genes: NS
Human immunodeficiency virus type 1 (NEW YORK-5 ISOLATE) genes: gag
Human respiratory syncytial virus A2 genes: N
HIV-1 M:B_HXB2R genes: tat
Human herpesvirus 5 strain Merlin genes: TRS1
Human immunodeficiency virus type 1 (ZAIRE 6 ISOLATE) genes: tat
Human respiratory syncytial virus A genes: KT992094
Human rotavirus strain P genes: VP3